pak1 (ZFIN:ZDB-GENE-030826-29)
GO-CAM causal activity model. Organism: Danio rerio.

Annotated activities:
- pak1 has identical protein binding; input pak1 [physical interaction: PMID 27910850]
- pak1 acts causally upstream of or within heart looping [mutant phenotype: PMID 24823378]
- pak1 acts causally upstream of or within heart development [mutant phenotype: PMID 24823378]
- pak1 acts causally upstream of or within bulbus arteriosus development [mutant phenotype: PMID 24823378]
- pak1 acts causally upstream of or within neural crest cell migration [mutant phenotype: PMID 24823378]
- pak1 acts causally upstream of or within embryonic viscerocranium morphogenesis [mutant phenotype: PMID 24556213]
- pak1 acts causally upstream of or within convergent extension [mutant phenotype: PMID 24556213]
- pak1 has protein binding; input net1 [physical interaction: PMID 27910850]